# nhr-49, Protein NHR-49 (Caenorhabditis elegans)

Lipid-related gene in the LIPID MAPS Proteome Database (LMP007927). Gene ID 172839. UniProt O45666, E5QCI8.

Synonyms: CELE_K10C3.6
GO function: DNA binding (IEA); sequence-specific DNA binding transcription factor activity (IEA); steroid hormone receptor activity (IEA)
GO process: determination of adult lifespan (IMP); positive regulation of transcription from RNA polymerase II promoter (IMP); regulation of fatty acid metabolic process (IMP); regulation of lipid metabolic process (IMP); transcription, DNA-templated (IEA)
GO component: nucleus (IDA)
Domains: Nuclear hormone receptor, ligand-binding; Nuclear hormone receptor, ligand-binding, core; Steroid hormone receptor